MNXR130238: beta-ureidopropionase

Reaction: CO2 (MNXM13) + NH4(+) (MNXM729302) + 3-aminoisobutyric acid (MNXM9987) = N-Carbamoyl-beta-aminoisobutyrate (MNXM168524) + H2O (WATER)
Not balanced or not checked.
Compounds:
- CO2 (MNXM13; chebi:16526), CO2, charge 0, SMILES O=C=O
- NH4(+) (MNXM729302; chebi:28938), H4N, charge 1, SMILES [H][N+]([H])([H])[H]
- 3-aminoisobutyric acid (MNXM9987; chebi:27389), C4H9NO2, charge 0, SMILES CC(CN)C(=O)O
- N-Carbamoyl-beta-aminoisobutyrate (MNXM168524; sabiorkM:26173)
- H2O (WATER; mnx:WATER), H2O, charge 0, SMILES [H]O[H]
EC numbers: 3.5.1.6 (beta-ureidopropionase)

The same reaction in each source database:
- SABIO-RK 11080: H2O + N-Carbamoyl-beta-aminoisobutyrate = CO2 + NH3 + 3-Aminoisobutanoate
